Pathway figure: Internalization mechanism of MEVs This figure illustrates the principal endocytic pathways through which MEVs enter host cells
Paper: Exploiting the role of milk extracellular vesicles: a comprehensive analysis on isolation methods, characterization, surface modifications, and their therapeutic applications. Mahananda R. Prabhu, et al. J Nanobiotechnology. 2026;24(NA). PMC13020330, F4
Candidate Homo sapiens genes, from OCR of the figure and alias matching: EPS15, CDC42, ARF6, RHO

Caption: Internalization mechanism of MEVs This figure illustrates the principal endocytic pathways through which MEVs enter host cells. MEVs exploit multiple internalization routes depending on their size, surface composition, and the receptor landscape of the target cell. The schematic highlights key mechanisms such as clathrin-mediated endocytosis, a highly regulated pathway involving cargo recognition and vesicle formation through clathrin-coated pits, and caveolin-mediated endocytosis, which utilizes lipid raft–rich caveolae for selective uptake of vesicles and associated signalling molecules
